# REN
Organism: Homo sapiens
Protein name: Renin

Receptors in cell-cell communication lists:
ATP6AP2 (Renin receptor): listed by Baccin 2019 (via LIANA), CellPhoneDB v5, CellTalkDB, Cellinker (via LIANA), ConnectomeDB2025, EMBRACE (via LIANA), HPMR (via LIANA), LIANA consensus, LRdb, NicheNet v1, NicheNet v2, OmniPath ligrecextra, Ramilowski 2015, connectomeDB2020, iTALK; ligand-receptor; secreted ligand; literature supported; stimulation; PMID 12045255
ASIC3 (Acid-sensing ion channel 3): listed by EMBRACE (via LIANA), LRdb, OmniPath ligrecextra, Ramilowski 2015, iTALK; putative